Pathway figure: Summary of the signaling pathway mediated by RET
Paper: Medullary Thyroid Carcinoma: Molecular Signaling Pathways and Emerging Therapies. Karen Gómez, et al. J Thyroid Res. 2011;2011:815826. PMC3112527, F3
Candidate Homo sapiens genes, from OCR of the figure and alias matching: GRB7, GRB10, SRC, DOK5, DOK4, SHANK3, FRS2, GRB2
Candidate Mus musculus genes, from OCR of the figure and alias matching: Stat3, Grb7, Grb10, Src, Dok5, Dok4, Shank3, ras, Frs2, Grb2

Caption: A summary of the signaling pathway mediated by RET.
